IFT74 (Homo sapiens): relations recorded in Comparative Toxicogenomics Database
Gene-to-gene relations here were derived automatically, often by joining two papers through a shared chemical. They need not mean that one gene acts on the other.

IFT74 has its expression controlled by INS [PMID 28628672]; NOG [PMID 27188386].
IFT74 is affected by (-)-epigallocatechin 3-gallate [PMID 22079256]; 17beta-estradiol [PMID 22574217]; 2-methylcholine [PMID 21179406]; 3-isobutyl-1-methyl-7H-xanthine [PMID 28628672]; 5-aza-2'-deoxycytidine [PMID 17145863]; Selenium [PMID 19244175]; Vitamin E [PMID 19244175]; all-trans-retinoic acid [PMID 33167477]; asbestos [PMID 17297452]; bisphenol A [PMID 28628672]; bisphenol F [PMID 28628672]; caffeine [PMID 35688186]; copper(II) sulfate [PMID 19549813]; cyclosporin A [PMID 27989131]; dexamethasone [PMID 28628672]; dicrotophos [PMID 28302478]; dorsomorphin [PMID 27188386]; doxorubicin [PMID 29803840]; enzalutamide [PMID 30940724]; formaldehyde [PMID 27664576]; indometacin [PMID 28628672]; methyl methanesulfonate [PMID 23649840]; paracetamol [PMID 21420995, 33387578]; potassium chromate [PMID 22079256]; progesterone [PMID 18070364].
IFT74 is affected by sunitinib [PMID 31533062]; temozolomide [PMID 31758290]; trichostatin A [PMID 24935251, 26272509, 27188386]; valproic acid [PMID 23179753, 24383497, 26272509, 27188386, 28001369].